Organism: Homo sapiens
Source: miRTarBase
Content: experimentally tested microRNA to target interactions; genes are those of the organism named

Repressed targets with strong evidence (1):
- AHNAK (AHNAK nucleoprotein): Luciferase reporter assay, Western blotting, qRT-PCR (site UGCAUUGACUGCUGAGAGC); PMID 35321017

Weak evidence from HITS-CLIP, PMID 19536157 (5):
- WIZ (WIZ zinc finger)
- SNRK (SNF related kinase)
- FBXL20 (F-box and leucine rich repeat protein 20)
- ALDOA (aldolase, fructose-bisphosphate A)
- STON2 (stonin 2)

Weak evidence from HITS-CLIP, PMID 23313552 (5):
ARL6IP1, ATP13A4, GTF3C4, NXN, YTHDF1

Weak evidence from HITS-CLIP, PMID 23706177 (1):
- CCDC9 (coiled-coil domain containing 9)

Weak evidence from HITS-CLIP, PMID 23824327 (12):
- ADAMTS18 (ADAM metallopeptidase with thrombospondin type 1 motif 18)
- CABP7 (calcium binding protein 7)
- DENND5B (DENN domain containing 5B)
- DRC2 (dynein regulatory complex subunit 2)
- L2HGDH (L-2-hydroxyglutarate dehydrogenase)
- OLIG3 (oligodendrocyte transcription factor 3)
- RBM43 (RNA binding motif protein 43)
- RYK (receptor like tyrosine kinase)
- S1PR3 (sphingosine-1-phosphate receptor 3)
- SIRPA (signal regulatory protein alpha)
- TMCO1 (transmembrane and coiled-coil domains 1)
- TMEM151B (transmembrane protein 151B)

Weak evidence from HITS-CLIP, PMID 24906430 (1):
- MARCHF4 (membrane associated ring-CH-type finger 4)

Weak evidence from PAR-CLIP, PMID 20371350 (1):
- SOX4 (SRY-box transcription factor 4)

Weak evidence from PAR-CLIP, PMID 21572407 (1):
MCM4

Weak evidence from PAR-CLIP, PMID 22100165 (2):
- AGO1 (argonaute RISC component 1)
- FOXO1 (forkhead box O1)

Weak evidence from PAR-CLIP, PMID 23592263 (5):
- DCTN4 (dynactin subunit 4)
- POLD3 (DNA polymerase delta 3, accessory subunit)
- KIF2C (kinesin family member 2C)
- ZNFX1 (zinc finger NFX1-type containing 1)
- TERF2IP (TERF2 interacting protein)

Weak evidence from PAR-CLIP, PMID 24398324 (2):
- CREBBP (CREB binding lysine acetyltransferase)
- DNAJB9 (DnaJ heat shock protein family (Hsp40) member B9)

Weak evidence from PAR-CLIP, PMID 26701625 (6):
- REPIN1 (replication initiator 1)
- REXO1 (RNA exonuclease 1 homolog)
- PEAK1 (pseudopodium enriched atypical kinase 1)
- BCL2L1 (BCL2 like 1)
- POFUT4 (protein O-fucosyltransferase 4)
- NPLOC4 (NPL4 homolog, ubiquitin recognition factor)

microRNA: hsa-miR-1251-5p
